A human disease entry

Genes:
STRADA (STE20 related adaptor alpha)

Pathways:
AMPK signaling pathway (hsa04152)
mTOR signaling pathway (hsa04150)

Networks:
mTOR signaling (nt06522)

Name of this disease: Polyhydramnios, megalencephaly, and symptomatic epilepsy
KEGG disease H01112
Also called: PMSE syndrome
Category: Congenital malformation

Polyhydramnios, megalencephaly, symptomatic epilepsy (PMSE) is a severe human developmental and epileptic syndrome caused by a homozygous partial deletion in the STRAD-alpha gene (LYK5), truncating 180 C-terminal residues of the protein. Individuals affected by this condition suffer from severe mental retardation, gross movement disorders, and childhood mortality. Severe intractable epilepsy and megalencephaly are characteristic.

Classification:
Pathway-based classification of diseases > Signal transduction > nt06522  mTOR signaling

Cross-references:
MeSH: C567020
OMIM: 611087

References:
Goodarzi MO et al. Polycystic ovary syndrome: etiology, pathogenesis and diagnosis. Nat Rev Endocrinol 7:219-31 (2011) PMID:21263450 [description, gene]
Aerden M et al. Homozygous missense STRADA mutation in a patient with polyhydramnios, megalencephaly and symptomatic epilepsy syndrome. Clin Dysmorphol 30:121-124 (2021) PMID:33605605 [STRADA]
